Pathway: staphyloxanthin biosynthesis
Organism: Staphylococcus haemolyticus (strain JCSC1435)

Class: Carotenoid biosynthesis

Sub-pathway: staphyloxanthin from farnesyl diphosphate
Step 1 of 5: 4,4'-diapophytoene synthase, gene crtM (SH0490), UniProt Q4L976, EC 2.5.1.96
  2 (2E,6E)-farnesyl diphosphate = 15-cis-4,4'-diapophytoene + 2 diphosphate [RHEA:31547]
  Cofactors: Mg(2+)
  Evidence for the pathway: by similarity
Step 2 of 5: 4,4'-diapophytoene desaturase (4,4'-diaponeurosporene-forming), gene crtN (SH0491), UniProt Q4L975, EC 1.3.8.-
  15-cis-4,4'-diapophytoene + 3 FAD + 3 H(+) = all-trans-4,4'-diaponeurosporene + 3 FADH2 [RHEA:42800]
  Evidence for the pathway: by similarity
Step 3 of 5: 4,4'-diaponeurosporene oxygenase, gene crtP (SH0488), UniProt Q4L978, EC 1.14.99.-
  all-trans-4,4'-diaponeurosporene + 2 AH2 + 2 O2 = 4,4'-diaponeurosporenal + 2 A + 3 H2O [RHEA:56104]
  Cofactors: FAD
  Evidence for the pathway: by similarity
Step 4 of 5: 4,4'-diaponeurosporenoate glycosyltransferase, gene crtQ (SH0489), UniProt Q4L977, EC 2.4.1.-
  Location: Cell membrane; Multi-pass membrane protein
  Function: Catalyzes the glycosylation of 4,4'-diaponeurosporenoate, i.e. the esterification of glucose at the C1'' position with the carboxyl group of 4,4'-diaponeurosporenic acid, to form glycosyl-4,4'-diaponeurosporenoate. This is a step in the biosynthesis of staphyloxanthin, an orange pigment present in most staphylococci strains (By similarity).
Step 5 of 5: Glycosyl-4,4'-diaponeurosporenoate acyltransferase, gene crtO (SH0487), UniProt Q4L979, EC 2.3.1.-
  Location: Cell membrane; Single-pass membrane protein
  Function: Catalyzes the acylation of glycosyl-4,4'-diaponeurosporenoate, i.e. the esterification of glucose at the C6'' position with the carboxyl group of the C(15) fatty acid 12-methyltetradecanoic acid, to yield staphyloxanthin. This is the last step in the biosynthesis of this orange pigment, present in most staphylococci strains (By similarity).
